ORC3 (origin recognition complex, subunit 3)
Signalling relations curated in SPIKE. Organism: Homo sapiens.

- Member of: ORC:origin (complex); ORC (complex); Orc3:Orc2:origin (complex)
- Upstream: ATM regulates (effect not stated) ORC3 by phosphorylation [Matsuoka 2007, PMID 17525332]
- Interacts with: CDC45 [PMID 15232106]; MCM10 (Y2H) [PMID 15232106, 17145710]; CCNE2 (Y2H) [PMID 15232106, 17145710]; SLC25A15 [PMID 15232106]; BRCA1 (IP) [PMID 17525332]; ORC1 (Y2H) [PMID 17145710]; MCM7 (Y2H) [PMID 15232106, 17145710]; ORC5 (Y2H) [PMID 15232106, 17145710]; ORC4 (Y2H) [PMID 15232106, 17145710]; CDC6 (Y2H) [PMID 15232106, 17145710]; ORC6 (Y2H) [PMID 15232106, 17145710]; MCM5 (Y2H) [PMID 15232106, 17145710]